# ID1 (inhibitor of DNA binding 1)

Organism: Homo sapiens
Source: CollecTRI2
Regulator class: DNA-binding transcription factor
Content: signed links from curated resources and from text mining of abstracts (ExTRI2); counts in brackets are statements of an increase or a decrease

Activated targets (95):
- ACTA1 (actin alpha 1, skeletal muscle): ExTRI2; PMID 32730768
- ACTA2 (actin alpha 2, smooth muscle): ExTRI2; PMID 24516656
- AKT1 (AKT serine/threonine kinase 1): ExTRI2 (5 up, 0 down); PMID 20945346, 27466488, 20028744, 17855368, 30584986, 24599933, 30535485
- ANGPT1 (angiopoietin 1): ExTRI2 (2 up, 0 down); PMID 16267257, 24516656
- ANGPTL7 (angiopoietin like 7): ExTRI2 (2 up, 0 down); PMID 37319434
- AURKA (aurora kinase A): ExTRI2, GEREDB (3 up, 0 down); PMID 18353975, 32705157
- BCL2 (BCL2 apoptosis regulator): ExTRI2 (5 up, 3 down); PMID 18158619, 20945346, 22076920, 37672890, 31079498, 16506209, 17717145, 14742319
- BCL2L1 (BCL2 like 1): ExTRI2 (3 up, 0 down); PMID 29353044, 20674581, 12881706, 18158619
- BMI1 (BMI1 proto-oncogene, polycomb ring finger): ExTRI2, GEREDB; PMID 20697353, 24572994
- BRCA1 (BRCA1 DNA repair associated): ExTRI2, NTNU Curated (2 up, 0 down); PMID 18160048
- BTG2 (BTG anti-proliferation factor 2): ExTRI2; PMID 18160048
- CASP9 (caspase 9): ExTRI2; PMID 37672890
- CCL5 (C-C motif chemokine ligand 5): ExTRI2 (2 up, 0 down); PMID 22278018
- CCN2 (cellular communication network factor 2): ExTRI2; PMID 31250351
- CCND1 (cyclin D1): ExTRI2, NTNU Curated (11 up, 1 down); PMID 19079342, 18347258, 20887552, 24137437, 21454537, 15489884, 20945346, 31884068 and 4 more
- CCND3 (cyclin D3): ExTRI2; PMID 18160048
- CD4 (CD4 molecule): ExTRI2; PMID 23707719
- CD44 (CD44 molecule (IN blood group)): ExTRI2; PMID 7992210
- CDH2 (cadherin 2): ExTRI2 (2 up, 0 down); PMID 17916352, 37818083, 35897813
- CEACAM1 (CEA cell adhesion molecule 1): ExTRI2; PMID 21106423
- CRYAB (crystallin alpha B): ExTRI2; PMID 24072698
- CTNNB1 (catenin beta 1): ExTRI2, GEREDB (3 up, 0 down); PMID 19079342, 24137437, 20945346, 30080721
- CXCR4 (C-X-C motif chemokine receptor 4): ExTRI2 (4 up, 0 down); PMID 23803189, 24804700, 14585356
- DES (desmin): ExTRI2; PMID 32730768
- DHFR (dihydrofolate reductase): ExTRI2; PMID 7992210
- DMP1 (dentin matrix acidic phosphoprotein 1): ExTRI2; PMID 24695670
- DSPP (dentin sialophosphoprotein): ExTRI2; PMID 24695670
- DTX1 (deltex E3 ubiquitin ligase 1): ExTRI2, NTNU Curated (3 up, 0 down); PMID 19564409
- DTX4 (deltex E3 ubiquitin ligase 4): ExTRI2; PMID 19564409
- EDN1 (endothelin 1): ExTRI2; PMID 36245828
- EFNB2 (ephrin B2): ExTRI2 (2 up, 0 down); PMID 22622516
- EGF (epidermal growth factor): ExTRI2; PMID 31292163
- EGFR (epidermal growth factor receptor): ExTRI2 (9 up, 0 down); PMID 19014499, 15599381, 23335245, 14688027, 33723401, 17177845
- EGR1 (early growth response 1): ExTRI2; PMID 18160048
- FAM215A (family with sequence similarity 215 member A): ExTRI2; PMID 19288008
- FN1 (fibronectin 1): ExTRI2 (4 up, 2 down); PMID 28159972, 27459117, 33938911, 21606196, 17202424
- FOSL1 (FOS like 1, AP-1 transcription factor subunit): ExTRI2; PMID 30563891
- FSHB (follicle stimulating hormone subunit beta): ExTRI2; PMID 20463050
- G6PD (glucose-6-phosphate dehydrogenase): ExTRI2 (3 up, 0 down); PMID 29169374, 32974013
- GATA3 (GATA binding protein 3): ExTRI2; PMID 19564409
- GLS2 (glutaminase 2): ExTRI2; PMID 34820369
- GSPT1 (G1 to S phase transition 1): ExTRI2; PMID 25028095
- HGF (hepatocyte growth factor): ExTRI2; PMID 31515741
- HIF1A (hypoxia inducible factor 1 subunit alpha): ExTRI2 (8 up, 0 down); PMID 27127787, 35163396, 17426247, 25502463
- HSPB1 (heat shock protein family B (small) member 1): ExTRI2; PMID 17916352
- ICAM1 (intercellular adhesion molecule 1): ExTRI2; PMID 12881706
- IFNG (interferon gamma): ExTRI2, CytReg, GEREDB (5 up, 0 down); PMID 17012234, 30174696
- IGF2 (insulin like growth factor 2): ExTRI2 (7 up, 1 down); PMID 27546618, 26475334, 24599933, 27466488
- IGFBP3 (insulin like growth factor binding protein 3): ExTRI2 (5 up, 0 down); PMID 31908038, 32975335
- IL2 (interleukin 2): ExTRI2; PMID 23707719
- ILK (integrin linked kinase): ExTRI2; PMID 17202424
- ISL1 (ISL LIM homeobox 1): ExTRI2; PMID 21820417
- ITGA4 (integrin subunit alpha 4): ExTRI2, GEREDB (3 up, 0 down); PMID 20796276
- ITGB1 (integrin subunit beta 1): ExTRI2 (6 up, 1 down); PMID 21743954, 21630092, 28549790, 22139627
- IVL (involucrin): ExTRI2; PMID 12823438
- KRT10 (keratin 10): ExTRI2 (2 up, 0 down); PMID 20887552
- KRT19 (keratin 19): ExTRI2; PMID 27459117
- MDM2 (MDM2 proto-oncogene): ExTRI2 (3 up, 0 down); PMID 25323535, 26161442, 16506209
- MKI67 (marker of proliferation Ki-67): ExTRI2; PMID 20189601
- MMP1 (matrix metallopeptidase 1): ExTRI2; PMID 29039489
- MMP14 (matrix metallopeptidase 14): ExTRI2 (2 up, 0 down); PMID 17177845, 14578451
- MMP2 (matrix metallopeptidase 2): ExTRI2 (9 up, 0 down); PMID 23714001, 32975335, 27459117, 24804700, 23803189, 21467165, 17202424
- MMP9 (matrix metallopeptidase 9): ExTRI2, GEREDB (4 up, 0 down); PMID 16618731, 24804700, 22301282, 19551863, 17639499
- MNDA (myeloid cell nuclear differentiation antigen): ExTRI2; PMID 16556596
- MTHFD2 (methylenetetrahydrofolate dehydrogenase (NADP+ dependent) 2, methenyltetrahydrofolate cyclohydrolase): ExTRI2; PMID 7992210
- MTOR (mechanistic target of rapamycin kinase): ExTRI2; PMID 30584986
- MUL1 (mitochondrial E3 ubiquitin protein ligase 1): ExTRI2; PMID 20697353
- MYC (MYC proto-oncogene, bHLH transcription factor): ExTRI2, GEREDB (3 up, 1 down); PMID 20697353, 29208670, 26330493, 24137437
- MYH6 (myosin heavy chain 6): ExTRI2; PMID 21820417
- NANOG (Nanog homeobox): ExTRI2 (3 up, 1 down); PMID 22013995, 28529558, 31204172
- NPPA (natriuretic peptide A): ExTRI2; PMID 16556596
- PAICS (phosphoribosylaminoimidazole carboxylase and phosphoribosylaminoimidazolesuccinocarboxamide synthase): ExTRI2; PMID 7992210
- PCNA (proliferating cell nuclear antigen): ExTRI2 (3 up, 1 down); PMID 15489884, 18347258, 24804700, 31884068, 37672890, 12949053
- PGF (placental growth factor): ExTRI2; PMID 31908038
- POU5F1 (POU class 5 homeobox 1): ExTRI2; PMID 28529558
- PRL (prolactin): ExTRI2 (2 up, 1 down); PMID 7671815, 28627372, 32361395
- PROM1 (prominin 1): ExTRI2; PMID 24572994
- PTK2B (protein tyrosine kinase 2 beta): ExTRI2; PMID 30584986
- RBM38 (RNA binding motif protein 38): ExTRI2; PMID 36045587
- REL (REL proto-oncogene, NF-kB subunit): ExTRI2; PMID 17012234
- RHOA (ras homolog family member A): ExTRI2; PMID 21053361
- RHOC (ras homolog family member C): ExTRI2; PMID 24948111
- SHH (sonic hedgehog signaling molecule): ExTRI2 (4 up, 0 down); PMID 25502463, 29721855
- SNAI1 (snail family transcriptional repressor 1): ExTRI2 (3 up, 0 down); PMID 28549790, 22278018, 33428809
- SPARCL1 (SPARC like 1): ExTRI2; PMID 35605606
- STMN3 (stathmin 3): ExTRI2; PMID 25028095
- TG (thyroglobulin): ExTRI2; PMID 15579766
- TNF (tumor necrosis factor): ExTRI2, CytReg, GEREDB (4 up, 0 down); PMID 17012234
- TP63 (tumor protein p63): ExTRI2; PMID 30914160
- TXNIP (thioredoxin interacting protein): ExTRI2; PMID 35636624
- VEGFA (vascular endothelial growth factor A): ExTRI2, GEREDB (24 up, 0 down); PMID 17426247, 23657791, 19014499, 17145808, 35163396, 26577912, 15905202, 27013193 and 4 more
- VEGFC (vascular endothelial growth factor C): ExTRI2 (4 up, 0 down); PMID 21111670, 27013193
- VIM (vimentin): ExTRI2 (5 up, 0 down); PMID 28549790, 27459117, 21606196, 37818083, 35897813
- WNK1 (WNK lysine deficient protein kinase 1): ExTRI2; PMID 8168201
- WNT2 (Wnt family member 2): ExTRI2 (2 up, 0 down); PMID 27432753

Repressed targets (101):
- ALPL (alkaline phosphatase, biomineralization associated): NTNU Curated; PMID 18287524
- ALPP (alkaline phosphatase, placental): ExTRI2 (0 up, 2 down); PMID 29159326, 18287524
- ASCL1 (achaete-scute family bHLH transcription factor 1): ExTRI2 (1 up, 1 down); PMID 15318167, 16706836
- ATM (ATM serine/threonine kinase): ExTRI2; PMID 23377983
- BAX (BCL2 associated X, apoptosis regulator): ExTRI2 (2 up, 3 down); PMID 18158619, 20945346, 31079498, 37672890, 14742319
- BGLAP (bone gamma-carboxyglutamate protein): ExTRI2, NTNU Curated (1 up, 2 down); PMID 18287524, 8045940
- BMP4 (bone morphogenetic protein 4): ExTRI2; PMID 26072160
- BMPR1B (bone morphogenetic protein receptor type 1B): ExTRI2; PMID 26072160
- BMPR2 (bone morphogenetic protein receptor type 2): ExTRI2; PMID 29208670
- CASP3 (caspase 3): ExTRI2 (1 up, 1 down); PMID 31079498, 37672890, 30535485
- CCL4 (C-C motif chemokine ligand 4): ExTRI2; PMID 37996458
- CCND2 (cyclin D2): ExTRI2; PMID 37672890
- CD274 (CD274 molecule): ExTRI2 (1 up, 2 down); PMID 36513250, 33126649
- CD47 (CD47 molecule): ExTRI2; PMID 37672890
- CDC20 (cell division cycle 20): ExTRI2; PMID 37672890
- CDH1 (cadherin 1): ExTRI2, GEREDB (3 up, 11 down); PMID 17202424, 16007183, 17639499, 23716395, 33992097, 33428809, 25514034, 24137437 and 4 more
- CDH5 (cadherin 5): ExTRI2 (1 up, 2 down); PMID 27995357, 33428809
- CDK1 (cyclin dependent kinase 1): ExTRI2; PMID 37672890
- CDK2 (cyclin dependent kinase 2): ExTRI2; PMID 37672890
- CDK4 (cyclin dependent kinase 4): ExTRI2; PMID 37672890, 16506209
- CDKN1A (cyclin dependent kinase inhibitor 1A): ExTRI2, TFactS, NTNU Curated (6 up, 13 down); PMID 17639499, 19217708, 20484992, 23342268, 18092003, 20388787, 18556654, 9315646 and 6 more
- CDKN1B (cyclin dependent kinase inhibitor 1B): ExTRI2 (1 up, 3 down); PMID 23342268, 18559972, 32348770
- CDKN2A (cyclin dependent kinase inhibitor 2A): ExTRI2, TFactS, GEREDB, NTNU Curated (3 up, 45 down); PMID 17639499, 11507043, 15064751, 11427735, 18240291, 17565736, 22714536, 15138269 and 19 more
- CDKN2B (cyclin dependent kinase inhibitor 2B): NTNU Curated (0 up, 4 down); PMID 11427735, 11507043
- CKM (creatine kinase, M-type): GEREDB; PMID 9235903
- CTSK (cathepsin K): ExTRI2, NTNU Curated (0 up, 3 down); PMID 19956687
- CUL3 (cullin 3): ExTRI2; PMID 27477274
- CXCL8 (C-X-C motif chemokine ligand 8): ExTRI2; PMID 23657791, 30861322
- DCTN6 (dynactin subunit 6): ExTRI2 (0 up, 2 down); PMID 23342268, 27333032
- DLL1 (delta like canonical Notch ligand 1): ExTRI2; PMID 19130216
- DPYD (dihydropyrimidine dehydrogenase): ExTRI2 (1 up, 1 down); PMID 28510612
- EBF2 (EBF transcription factor 2): ExTRI2; PMID 28270523
- FFAR1 (free fatty acid receptor 1): ExTRI2; PMID 21940780
- FGFR1 (fibroblast growth factor receptor 1): ExTRI2 (1 up, 3 down); PMID 26476925, 14585355
- FOS (Fos proto-oncogene, AP-1 transcription factor subunit): NTNU Curated (0 up, 2 down); PMID 10319327
- FOXO1 (forkhead box O1): ExTRI2 (1 up, 1 down); PMID 33492759, 32361395
- FSHR (follicle stimulating hormone receptor): ExTRI2; PMID 19059411
- GATA4 (GATA binding protein 4): ExTRI2 (1 up, 1 down); PMID 34421098, 21820417
- GFI1B (growth factor independent 1B transcriptional repressor): ExTRI2; PMID 19564409
- GRIN2B (glutamate ionotropic receptor NMDA type subunit 2B): ExTRI2; PMID 30300901
- HAMP (hepcidin antimicrobial peptide): ExTRI2; PMID 22847740
- HES1 (hes family bHLH transcription factor 1): GOA
- HNF4A (hepatocyte nuclear factor 4 alpha): ExTRI2; PMID 37085918
- ID2 (inhibitor of DNA binding 2): ExTRI2, GEREDB; PMID 19896442, 20881097
- ID3 (inhibitor of DNA binding 3): ExTRI2 (1 up, 1 down); PMID 20881097, 18160048
- IL6 (interleukin 6): ExTRI2; PMID 30861322
- IL9 (interleukin 9): ExTRI2 (2 up, 1 down); PMID 37867222
- KCNA4 (potassium voltage-gated channel subfamily A member 4): ExTRI2; PMID 12590144
- KDR (kinase insert domain receptor): ExTRI2 (0 up, 4 down); PMID 26476925, 21172954
- KLK3 (kallikrein related peptidase 3): ExTRI2 (1 up, 1 down); PMID 19662653, 14688027
- LCN2 (lipocalin 2): ExTRI2; PMID 31884068
- LDLR (low density lipoprotein receptor): ExTRI2 (0 up, 2 down); PMID 29508175
- LIG4 (DNA ligase 4): ExTRI2; PMID 23377983
- LTA (lymphotoxin alpha): ExTRI2; PMID 20010941
- LYST (lysosomal trafficking regulator): ExTRI2; PMID 28270523
- MIR150 (microRNA 150): ExTRI2; PMID 37672890
- MITF (melanocyte inducing transcription factor): ExTRI2; PMID 33744299
- MPZ (myelin protein zero): NTNU Curated; PMID 10656257
- MYOD1 (myogenic differentiation 1): ExTRI2; PMID 19920078
- MYOG (myogenin): ExTRI2; PMID 15322112
- NEUROD1 (neuronal differentiation 1): ExTRI2; PMID 18752043
- NOTCH1 (notch receptor 1): ExTRI2; PMID 19564409
- OSCAR (osteoclast associated Ig-like receptor): ExTRI2 (0 up, 2 down); PMID 19956687
- PARP1 (poly(ADP-ribose) polymerase 1): ExTRI2; PMID 17214747
- PC (pyruvate carboxylase): ExTRI2; PMID 21940780
- PCGF2 (polycomb group ring finger 2): ExTRI2, GEREDB; PMID 20697353
- PGR (progesterone receptor): ExTRI2; PMID 12640673
- PPARGC1A (PPARG coactivator 1 alpha): ExTRI2 (0 up, 2 down); PMID 21990377, 28270523
- PRDM16 (PR/SET domain 16): ExTRI2; PMID 28270523
- PTEN (phosphatase and tensin homolog): ExTRI2, NTNU Curated (0 up, 4 down); PMID 19079342, 30535485
- RAP1GAP (RAP1 GTPase activating protein): ExTRI2; PMID 37085918
- RB1 (RB transcriptional corepressor 1): ExTRI2; PMID 16506209, 21099353
- REST (RE1 silencing transcription factor): ExTRI2; PMID 25028095
- RORC (RAR related orphan receptor C): TFactS; PMID 18489764
- S100A9 (S100 calcium binding protein A9): ExTRI2 (0 up, 2 down); PMID 24948111, 29039489
- SERPINB2 (serpin family B member 2): ExTRI2; PMID 37996458
- SERPINE1 (serpin family E member 1): ExTRI2, GEREDB (0 up, 3 down); PMID 17579118, 28159972, 33938911
- SIRT1 (sirtuin 1): ExTRI2; PMID 25190816
- SLC2A2 (solute carrier family 2 member 2): ExTRI2; PMID 21940780
- SMAD1 (SMAD family member 1): ExTRI2; PMID 26072160
- SMAD4 (SMAD family member 4): ExTRI2; PMID 26072160
- SNAI2 (snail family transcriptional repressor 2): ExTRI2; PMID 21955753
- SSR4 (signal sequence receptor subunit 4): ExTRI2 (0 up, 2 down); PMID 19956687
- TCF12 (transcription factor 12): ExTRI2; PMID 8709209
- TCF3 (transcription factor 3): ExTRI2 (1 up, 3 down); PMID 37867222, 36330928, 9372963
- TCF4 (transcription factor 4): ExTRI2 (1 up, 2 down); PMID 37867222, 36330928
- TF (transferrin): ExTRI2, NTNU Curated (0 up, 2 down); PMID 11316735
- TGFB1 (transforming growth factor beta 1): ExTRI2, NTNU Curated (1 up, 1 down); PMID 18583319, 28549790, 35788271
- TH (tyrosine hydroxylase): ExTRI2; PMID 7209465
- THBS1 (thrombospondin 1): ExTRI2, TFactS, GEREDB (0 up, 5 down); PMID 12498716, 19710505, 21307796, 20484992, 16189525
- TJP1 (tight junction protein 1): GEREDB; PMID 17202424
- TP53 (tumor protein p53): ExTRI2, GEREDB, NTNU Curated (1 up, 5 down); PMID 19079342, 25323535, 21630092
- TRBV20OR9-2 (T cell receptor beta variable 20/OR9-2 (non-functional)): ExTRI2 (1 up, 1 down); PMID 9796921, 32089259
- TWIST1 (twist family bHLH transcription factor 1): ExTRI2; PMID 27127787, 10751173, 24332369
- TYMP (thymidine phosphorylase): ExTRI2 (1 up, 1 down); PMID 28510612
- TYMS (thymidylate synthetase): ExTRI2 (2 up, 1 down); PMID 26475334, 28510612
- UCP1 (uncoupling protein 1): ExTRI2 (0 up, 2 down); PMID 28270523, 21990377
- USF2 (upstream transcription factor 2, c-fos interacting): ExTRI2 (0 up, 2 down); PMID 21921026
- WNT2B (Wnt family member 2B): ExTRI2; PMID 19360354
- XDH (xanthine dehydrogenase): ExTRI2; PMID 21775420
- ZNF148 (zinc finger protein 148): ExTRI2, TRRUST (0 up, 3 down); PMID 21606196, 25028095

Targets with no sign in the literature, given a positive sign by the database's default rules (25):
- LOX (lysyl oxidase): ExTRI2; PMID 19926394
- E2F1 (E2F transcription factor 1): ExTRI2; PMID 26475334
- ARFGAP2 (ARF GTPase activating protein 2): ExTRI2; PMID 11278321
- PTGS2 (prostaglandin-endoperoxide synthase 2): ExTRI2, NTNU Curated; PMID 23657791
- AVP (arginine vasopressin): ExTRI2; PMID 19217292
- ITGA6 (integrin subunit alpha 6): ExTRI2; PMID 34520124
- TRAJ60 (T cell receptor alpha joining 60 (pseudogene)): ExTRI2; PMID 9796921
- PTK2 (protein tyrosine kinase 2): ExTRI2; PMID 19926394
- SOX2 (SRY-box transcription factor 2): ExTRI2; PMID 24457967
- CDH6 (cadherin 6): ExTRI2; PMID 24069422
- DNAJC2 (DnaJ heat shock protein family (Hsp40) member C2): ExTRI2; PMID 25361733
- RAC1 (Rac family small GTPase 1): ExTRI2; PMID 21053361
- GCG (glucagon): ExTRI2; PMID 18322823
- RUNX2 (RUNX family transcription factor 2): ExTRI2, NTNU Curated; PMID 22821892
- BMP2 (bone morphogenetic protein 2): ExTRI2; PMID 20945346
- KLF17 (KLF transcription factor 17): ExTRI2; PMID 19951400
- FASN (fatty acid synthase): NTNU Curated; PMID 10585876
- PTHLH (parathyroid hormone like hormone): ExTRI2; PMID 22684559, 35897813
- BIRC3 (baculoviral IAP repeat containing 3): ExTRI2; PMID 22592405
- FGF3 (fibroblast growth factor 3): ExTRI2; PMID 20945346
- SRC (SRC proto-oncogene, non-receptor tyrosine kinase): ExTRI2; PMID 19926394
- RAF1 (Raf-1 proto-oncogene, serine/threonine kinase): ExTRI2; PMID 17177845
- EPOR (erythropoietin receptor): ExTRI2; PMID 7629100
- RARB (retinoic acid receptor beta): ExTRI2; PMID 20945346
- IGHMBP2 (immunoglobulin mu DNA binding protein 2): ExTRI2; PMID 22474292
